Automatic matches of the figure's words to Homo sapiens gene names (unchecked): CHD1, UTF1, TP53

Caption: Differentiated cells maintain their transcriptome with stable DNA and histone modifications for preserving cell-type-specific gene expression. Major epigenetic regulation of gene expression occurs through histone acetylation that enhances target gene expression, histone methylation that inhibits target gene expression and DNA modifications such as methylation of the promoter region that can prevent transcription factor binding. In a simplified model, reprogramming cell fate would require the initiation of gene expression specific to the target cell type that would most likely be within genomic loci that are silenced in a differentiated unrelated cell. Therefore, modifying cellular gene expression patterns would involve the regulation of histone deacetylases (HDACs), histone methyltransferases (HMTs) and DNA methyl transferases (DNMTs) that can modulate genome-wide DNA and histone modifications. In several studies, the reprogramming efficiency and generation of iPS cells could be enhanced using small molecules to inhibit these enzymes. In addition, factors inhibiting cell proliferation also affect epigenetic plasticity. In dividing cells, the chromatin is considered to be in an ‘open’ state and thereby more amenable to chemical modifications of histones and DNA. However, certain events can make a cell refractory to gene expression changes required for reprogramming to occur. Recent studies have shown that a tumor suppressor gene, p53, nicknamed the ‘guardian of the genome’ presents a barrier to epigenetic reprogramming. The p53 pathway is physiologically activated in conditions of DNA damage to induce cell cycle arrest, leading to global chromatin condensation. Suppression of p53 by either siRNA or induction of undifferentiated embryonic cell transcription factor 1 (UTF1) can significantly enhance reprogramming efficiency. Although the link between p53 activation and the reprogramming pathway is unclear, this physiological cellular response appears to ensure iPS cell genomic integrity. Chromatin-remodeling proteins such as Chd1 promote reprogramming by ensuring an open state of chromatin. Telomerase activity is also crucial for reprogramming: senescence associated with telomere attrition is inhibitory towards epigenetic reprogramming.
Paper: Switching cell fate: the remarkable rise of iPS cells and lineage reprogramming technologies. Vimal Selvaraj, et al. Trends Biotechnol. ;28(4):214-223. PMC2843790, F2
Pathway figure: Switching cell fate: the remarkable rise of iPS cells and lineage reprogramming technologies
